Target: CATSPERG
Organism: Homo sapiens
Identifier: Q6ZRH7
Protein name: Cation channel sperm-associated auxiliary subunit gamma

Regulation collected from pathway and interaction resources:
- AR (Androgen receptor) regulates transcription of CATSPERG [HTRIdb; PMID 20610535]
- E2F4 (Transcription factor E2F4) regulates transcription of CATSPERG [HTRIdb; PMID 17531812]

Intercellular roles and location: cell surface, intracellular, plasma membrane transmembrane, secreted, transmembrane, transmembrane predicted